ankyrin repeat and SOCS box protein 17
KEGG ortholog K10339
Symbol: ASB17

Functional classification
- KEGG Orthology (KO) > Brite Hierarchies > Protein families: genetic information processing > Ubiquitin system
- Ubiquitin system > Ubiquitin ligases (E3) > Multi subunit Ring-finger type E3 > Cul5 complex > Target recognizing subunit

Genes in model organisms
- Homo sapiens (human): ASB17
- Mus musculus (house mouse): Asb17
- Drosophila melanogaster (fruit fly): stops
- Rattus norvegicus (rat): Asb17

References
- Kohroki J et al. ASB proteins interact with Cullin5 and Rbx2 to form E3 ubiquitin ligase complexes. FEBS Lett 579:6796-802 (2005) doi:10.1016/j.febslet.2005.11.016
